# 11-hydroxyferruginol,[reduced NADPH---hemoprotein reductase]:oxygen oxidoreductase (11,20-dihydroxyferruginol forming)
KEGG reaction R11987

Equation
11-Hydroxyferruginol + [Reduced NADPH---hemoprotein reductase] + Oxygen <=> 11,20-Dihydroxyferruginol + [Oxidized NADPH---hemoprotein reductase] + H2O

Compounds
- H2O (C00001, H2O)
- Oxygen (C00007, O2)
- [Reduced NADPH---hemoprotein reductase] (C03024)
- [Oxidized NADPH---hemoprotein reductase] (C03161)
- 11-Hydroxyferruginol (C21796, C20H30O2)
- 11,20-Dihydroxyferruginol (C21830, C20H30O3)

Enzymes
- 11-hydroxysugiol 20-monooxygenase (EC 1.14.14.67)

Orthologs
- 11-hydroxysugiol 20-monooxygenase (CYP76AK1, K22637)
